Resveratrol (part 7 of 38)
Homo sapiens, Comparative Toxicogenomics Database, MeSH D000077185

- [Plant Extracts co-treated with Resveratrol] results in decreased expression of CCND1 mRNA (PMID 23557933)
- Resveratrol affects the activity of [CCND1 protein co-treated with CDK4 protein] (PMID 12392819)
- [Resveratrol co-treated with Clofarabine] results in decreased expression of CCND1 protein (PMID 23146690)
- [Resveratrol co-treated with nano-diamino-tetrac] inhibits the reaction [Thyroxine results in increased expression of CCND1 mRNA] (PMID 31883986)
- Resveratrol inhibits the reaction [bisphenol A results in increased expression of CCND1 protein] (PMID 23810794)
- Resveratrol inhibits the reaction [Estradiol results in increased expression of CCND1 protein] (PMID 23810794)
- Resveratrol inhibits the reaction [Glucose results in increased expression of CCND1 mRNA] (PMID 27049278)
- Resveratrol inhibits the reaction [Hydrogen Peroxide results in increased expression of CCND1 mRNA] (PMID 27049278)
- Resveratrol inhibits the reaction [STAT3 protein results in increased expression of CCND1 protein] (PMID 16546976)
- Resveratrol inhibits the reaction [Thyroxine results in increased expression of CCND1 mRNA] (PMID 31336132, 31883986)
- Resveratrol inhibits the reaction [TNF protein results in increased expression of CCND1 protein] (PMID 15489888, 16317118)
- Resveratrol results in decreased activity of [CCND1 protein binds to CDK4 protein] (PMID 17050787)
- Resveratrol results in decreased expression of and results in increased degradation of CCND1 protein (PMID 11895924)
- Resveratrol results in decreased expression of [CCND1 protein binds to CDK4 protein] (PMID 11481417)
- SUMO1 protein affects the reaction [N-(2-cyclohexyloxy-4-nitrophenyl)methanesulfonamide inhibits the reaction [Resveratrol results in decreased expression of CCND1 mRNA]] (PMID 29242151)
- SUMO1 protein affects the reaction [Resveratrol results in decreased expression of CCND1 mRNA] (PMID 29242151)
- [Temozolomide co-treated with Resveratrol] results in decreased expression of CCND1 protein (PMID 23522185)
- Resveratrol inhibits the reaction [TNF protein results in increased expression of CCNE1 protein] (PMID 16317118)
- [Coumestrol co-treated with Resveratrol] results in increased expression of CCNE2 mRNA (PMID 19167446)
- [Plant Extracts co-treated with Resveratrol] results in decreased expression of CCNO mRNA (PMID 23557933)
- [Plant Extracts co-treated with Resveratrol] results in decreased expression of CCNP mRNA (PMID 23557933)
- [Plant Extracts co-treated with Resveratrol] results in increased expression of CCNT1 mRNA (PMID 23557933)
- [Plant Extracts co-treated with Resveratrol] results in increased expression of CCNT2 mRNA (PMID 23557933)
- [Coumestrol co-treated with Resveratrol] results in increased expression of CCP110 mRNA (PMID 19167446)
- [Plant Extracts co-treated with Resveratrol] results in increased expression of CCPG1 mRNA (PMID 23557933)
- [Plant Extracts co-treated with Resveratrol] results in increased expression of CCT2 mRNA (PMID 23557933)
- [Plant Extracts co-treated with Resveratrol] results in increased expression of CCT5 mRNA (PMID 23557933)
- [Plant Extracts co-treated with Resveratrol] results in increased expression of CCT8 mRNA (PMID 23557933)
- [Plant Extracts co-treated with Resveratrol] results in decreased expression of CCT8L1 mRNA (PMID 23557933)
- [Plant Extracts co-treated with Resveratrol] results in increased expression of CD14 mRNA (PMID 23557933)
- [Resveratrol co-treated with CSF1 protein co-treated with TNFSF11 protein] results in increased expression of CD14 mRNA (PMID 16267019)
- [Resveratrol co-treated with Lipopolysaccharides] results in increased expression of CD14 protein (PMID 15135313)
- Resveratrol inhibits the reaction [FSL-1 lipoprotein, synthetic results in increased expression of CD209 mRNA] (PMID 17938187)
- [Coumestrol co-treated with Resveratrol] results in decreased expression of CD24 mRNA (PMID 19167446)
- [Plant Extracts co-treated with Resveratrol] results in decreased expression of CD276 mRNA (PMID 23557933)
- [Plant Extracts co-treated with Resveratrol] results in increased expression of CD2AP mRNA (PMID 23557933)
- [Plant Extracts co-treated with Resveratrol] results in decreased expression of CD300LG mRNA (PMID 23557933)
- Resveratrol inhibits the reaction [FSL-1 lipoprotein, synthetic results in increased expression of CD36 mRNA] (PMID 17938187)
- [Plant Extracts co-treated with Resveratrol] results in decreased expression of CD3E mRNA (PMID 23557933)
- [Coumestrol co-treated with Resveratrol] results in increased expression of CD44 mRNA (PMID 19167446)
- Resveratrol inhibits the reaction [[[[Hyaluronic Acid binds to CD44 protein] which results in increased expression of and results in increased activity of EP300 protein] which results in increased acetylation of and results in increased activity of CTNNB1 protein] which results in decreased susceptibility to Doxorubicin] (PMID 19047049)
- Resveratrol inhibits the reaction [[[[Hyaluronic Acid binds to CD44 protein] which results in increased expression of and results in increased activity of EP300 protein] which results in increased acetylation of and results in increased activity of CTNNB1 protein] which results in decreased susceptibility to Etoposide] (PMID 19047049)
- Resveratrol inhibits the reaction [[[[Hyaluronic Acid binds to CD44 protein] which results in increased expression of and results in increased activity of EP300 protein] which results in increased acetylation of and results in increased activity of RELA protein] which results in decreased susceptibility to Doxorubicin] (PMID 19047049)
- Resveratrol inhibits the reaction [[[[Hyaluronic Acid binds to CD44 protein] which results in increased expression of and results in increased activity of EP300 protein] which results in increased acetylation of and results in increased activity of RELA protein] which results in decreased susceptibility to Etoposide] (PMID 19047049)
- [Plant Extracts co-treated with Resveratrol] results in increased expression of CD46 mRNA (PMID 23557933)
- [Plant Extracts co-treated with Resveratrol] results in increased expression of CD47 mRNA (PMID 23557933)
- [Plant Extracts co-treated with Resveratrol] results in increased expression of CD63 mRNA (PMID 23557933)
- [Plant Extracts co-treated with Resveratrol] results in decreased expression of CD7 mRNA (PMID 23557933)
- [Plant Extracts co-treated with Resveratrol] results in decreased expression of CD81 mRNA (PMID 23557933)
- [Resveratrol co-treated with Lipopolysaccharides] results in increased expression of CD86 protein (PMID 15135313)
- [Plant Extracts co-treated with Resveratrol] results in increased expression of CDADC1 mRNA (PMID 23557933)
- [Plant Extracts co-treated with Resveratrol] results in decreased expression of CDC14C mRNA (PMID 23557933)
- [Plant Extracts co-treated with Resveratrol] results in increased expression of CDC23 mRNA (PMID 23557933)
- [Coumestrol co-treated with Resveratrol] results in increased expression of CDC25A mRNA (PMID 19167446)
- Caffeine inhibits the reaction [Resveratrol results in increased phosphorylation of CDC25C protein] (PMID 15975956)
- [Coumestrol co-treated with Resveratrol] results in increased expression of CDC25C mRNA (PMID 19167446)
- [Resveratrol results in increased activity of [CHEK1 protein co-treated with CHEK2 protein]] which results in increased phosphorylation of CDC25C protein (PMID 15975956)
- [Plant Extracts co-treated with Resveratrol] results in increased expression of CDC26 mRNA (PMID 23557933)
- [Coumestrol co-treated with Resveratrol] results in increased expression of CDC27 mRNA (PMID 19167446)
- [Plant Extracts co-treated with Resveratrol] results in increased expression of CDC27 mRNA (PMID 23557933)
- [Plant Extracts co-treated with Resveratrol] results in increased expression of CDC40 mRNA (PMID 23557933)
- Resveratrol promotes the reaction [CDC42 protein binds to Guanosine Triphosphate] (PMID 15217905)
- Resveratrol results in increased activity of and affects the localization of CDC42 protein (PMID 15217905)
- [Plant Extracts co-treated with Resveratrol] results in increased expression of CDC42BPB mRNA (PMID 23557933)
- [Plant Extracts co-treated with Resveratrol] results in decreased expression of CDC42EP5 mRNA (PMID 23557933)
- [Coumestrol co-treated with Resveratrol] results in increased expression of CDC45 mRNA (PMID 19167446)
- [Plant Extracts co-treated with Resveratrol] results in increased expression of CDC5L mRNA (PMID 23557933)
- [Coumestrol co-treated with Resveratrol] results in increased expression of CDC6 mRNA (PMID 19167446)
- [Plant Extracts co-treated with Resveratrol] results in increased expression of CDC6 mRNA (PMID 23557933)
- [Coumestrol co-treated with Resveratrol] results in increased expression of CDC7 mRNA (PMID 19167446)
- [Coumestrol co-treated with Resveratrol] results in increased expression of CDCA2 mRNA (PMID 19167446)
- [Coumestrol co-treated with Resveratrol] results in increased expression of CDCA3 mRNA (PMID 19167446)
- [Coumestrol co-treated with Resveratrol] results in increased expression of CDCA4 mRNA (PMID 19167446)
- [Coumestrol co-treated with Resveratrol] results in increased expression of CDCA5 mRNA (PMID 19167446)
- [Coumestrol co-treated with Resveratrol] results in increased expression of CDCA7L mRNA (PMID 19167446)
- [Coumestrol co-treated with Resveratrol] results in increased expression of CDCA8 mRNA (PMID 19167446)
- [Plant Extracts co-treated with Resveratrol] results in decreased expression of CDCP2 mRNA (PMID 23557933)
- Resveratrol inhibits the reaction [Cadmium results in decreased expression of CDH1 protein] (PMID 34488496)
- Resveratrol inhibits the reaction [Fluorouracil results in decreased expression of CDH1 protein] (PMID 26310874)
- Resveratrol inhibits the reaction [Lipopolysaccharides results in decreased expression of CDH1 mRNA] (PMID 25069516)
- Resveratrol inhibits the reaction [Lipopolysaccharides results in decreased expression of CDH1 protein] (PMID 25069516)
- Resveratrol inhibits the reaction [TGFB1 protein results in decreased expression of CDH1 mRNA] (PMID 23146760, 23992306, 25884904)
- Resveratrol inhibits the reaction [TGFB1 protein results in decreased expression of CDH1 protein] (PMID 23146760, 23992306, 25884904)
- [Coumestrol co-treated with Resveratrol] results in increased expression of CDH12 mRNA (PMID 19167446)
- [Plant Extracts co-treated with Resveratrol] results in decreased expression of CDH15 mRNA (PMID 23557933)
- [Plant Extracts co-treated with Resveratrol] results in decreased expression of CDH16 mRNA (PMID 23557933)
- Resveratrol inhibits the reaction [Cadmium results in increased expression of CDH2 protein] (PMID 34488496)
- Resveratrol inhibits the reaction [TGFB1 protein results in increased expression of CDH2 mRNA] (PMID 23992306)
- Resveratrol inhibits the reaction [TGFB1 protein results in increased expression of CDH2 protein] (PMID 23992306)
- [Plant Extracts co-treated with Resveratrol] results in decreased expression of CDH22 mRNA (PMID 23557933)
- [Plant Extracts co-treated with Resveratrol] results in decreased expression of CDH6 mRNA (PMID 23557933)
- [Plant Extracts co-treated with Resveratrol] results in decreased expression of CDHR2 mRNA (PMID 23557933)
- [Plant Extracts co-treated with Resveratrol] results in decreased expression of CDIP1 mRNA (PMID 23557933)
- Caffeine inhibits the reaction [Resveratrol results in increased phosphorylation of CDK1 protein] (PMID 15975956)
- [Coumestrol co-treated with Resveratrol] results in increased expression of CDK1 mRNA (PMID 19167446)
- [Temozolomide co-treated with Resveratrol] results in decreased phosphorylation of CDK1 protein (PMID 23522185)
- [Plant Extracts co-treated with Resveratrol] results in increased expression of CDK10 mRNA (PMID 23557933)
- [bisphenol A co-treated with Resveratrol] results in decreased expression of CDK2 mRNA (PMID 22552626)
- [Estradiol co-treated with Resveratrol] results in decreased expression of CDK2 mRNA (PMID 22552626)
- [hexabromocyclododecane co-treated with Resveratrol] results in decreased expression of CDK2 mRNA (PMID 22552626)
- [Methoxychlor co-treated with Resveratrol] results in decreased expression of CDK2 mRNA (PMID 22552626)
- [nonylphenol co-treated with Resveratrol] results in decreased expression of CDK2 mRNA (PMID 22552626)
- [octylphenol co-treated with Resveratrol] results in decreased expression of CDK2 mRNA (PMID 22552626)
- Resveratrol inhibits the reaction [TNF protein results in increased expression of and results in increased activity of CDK2 protein] (PMID 16317118)
- Resveratrol promotes the reaction [TNF promotes the reaction [CDKN1A protein binds to CDK2 protein]] (PMID 16317118)
- [Plant Extracts co-treated with Resveratrol] results in decreased expression of CDK20 mRNA (PMID 23557933)
- [Plant Extracts co-treated with Resveratrol] results in decreased expression of CDK2AP2 mRNA (PMID 23557933)
- Resveratrol inhibits the reaction [TNF protein results in increased expression of and results in increased activity of CDK4 protein] (PMID 16317118)
- Resveratrol promotes the reaction [TNF promotes the reaction [CDKN1A protein binds to CDK4 protein]] (PMID 16317118)
- [Plant Extracts co-treated with Resveratrol] results in decreased expression of CDK5R2 mRNA (PMID 23557933)
- [Coumestrol co-treated with Resveratrol] results in increased expression of CDK5RAP2 mRNA (PMID 19167446)
- [Plant Extracts co-treated with Resveratrol] results in increased expression of CDK5RAP2 mRNA (PMID 23557933)
- [Plant Extracts co-treated with Resveratrol] results in increased expression of CDK5RAP3 mRNA (PMID 23557933)
- [Plant Extracts co-treated with Resveratrol] results in increased expression of CDK6 mRNA (PMID 23557933)
- [Coumestrol co-treated with Resveratrol] results in decreased expression of CDKL5 mRNA (PMID 19167446)
- 2-(2-amino-3-methoxyphenyl)-4H-1-benzopyran-4-one inhibits the reaction [Resveratrol results in increased expression of CDKN1A mRNA] (PMID 12690110)
- 2-(4-morpholinyl)-8-phenyl-4H-1-benzopyran-4-one promotes the reaction [[Resveratrol co-treated with Clofarabine] results in decreased expression of CDKN1A protein] (PMID 23146690)
- [Benzo(a)pyrene co-treated with Resveratrol] results in increased expression of CDKN1A mRNA (PMID 24289642)
- Cladribine promotes the reaction [Resveratrol results in increased expression of CDKN1A mRNA] (PMID 21801466)
- Cycloheximide inhibits the reaction [Resveratrol results in increased expression of CDKN1A mRNA] (PMID 12690110)
- Decitabine promotes the reaction [Resveratrol results in increased expression of CDKN1A mRNA] (PMID 21801466)
- [Doxorubicin co-treated with Resveratrol] results in increased expression of CDKN1A mRNA (PMID 26969377)
- [Doxorubicin co-treated with Resveratrol] results in increased expression of CDKN1A protein (PMID 26969377)
- fludarabine promotes the reaction [Resveratrol results in increased expression of CDKN1A mRNA] (PMID 21801466)
- HRAS protein promotes the reaction [Resveratrol results in increased expression of CDKN1A mRNA] (PMID 11889192)
- [Mitomycin co-treated with Resveratrol] results in increased expression of CDKN1A (PMID 25275039)
- pifithrin inhibits the reaction [Resveratrol results in increased expression of CDKN1A mRNA] (PMID 11889192)
- [Resveratrol co-treated with Clofarabine] results in decreased expression of CDKN1A protein (PMID 23146690)
- Resveratrol inhibits the reaction [cudraflavone B results in increased expression of CDKN1A protein] (PMID 23881456)
- Resveratrol inhibits the reaction [Etoposide results in increased expression of CDKN1A mRNA] (PMID 26055805)
- Resveratrol inhibits the reaction [Glucose results in increased expression of CDKN1A mRNA] (PMID 27049278)
- Resveratrol inhibits the reaction [Hydrogen Peroxide results in increased expression of CDKN1A mRNA] (PMID 27049278)
- Resveratrol inhibits the reaction [Methylcholanthrene results in increased expression of CDKN1A protein] (PMID 18022818)
- Resveratrol inhibits the reaction [Vincristine results in increased expression of CDKN1A mRNA] (PMID 26055805)
- Resveratrol promotes the reaction [Cladribine results in increased expression of CDKN1A mRNA] (PMID 21801466)
- Resveratrol promotes the reaction [EGR1 protein binds to CDKN1A promoter] (PMID 12690110)
- [Resveratrol promotes the reaction [EGR1 protein binds to CDKN1A promoter]] which results in increased expression of CDKN1A mRNA (PMID 12690110, 12690110)
- Resveratrol promotes the reaction [fludarabine results in increased expression of CDKN1A mRNA] (PMID 21801466)
- Resveratrol promotes the reaction [TNF protein results in increased expression of CDKN1A mRNA] (PMID 16317118)
- Resveratrol promotes the reaction [TNF protein results in increased expression of CDKN1A protein] (PMID 16317118)
- Resveratrol promotes the reaction [TP53 protein binds to CDKN1A promoter] (PMID 18446786)
- [Resveratrol results in increased acetylation of and results in increased activity of TP53 protein] promotes the reaction [TP53 protein binds to CDKN1A promoter] (PMID 19810103)
- [Resveratrol results in increased expression of and results in increased phosphorylation of TP53 protein] which results in increased expression of CDKN1A mRNA (PMID 11889192)
- [Resveratrol results in increased phosphorylation of TP53 protein] which results in increased expression of CDKN1A protein (PMID 18222423)
- TP53 protein promotes the reaction [Resveratrol results in increased expression of CDKN1A mRNA] (PMID 12131363)
- FOXO1 protein affects the reaction [Resveratrol results in increased expression of CDKN1B protein] (PMID 21179458)
- FOXO3 protein affects the reaction [Resveratrol results in increased expression of CDKN1B protein] (PMID 21179458)
- FOXO4 protein affects the reaction [Resveratrol results in increased expression of CDKN1B protein] (PMID 21179458)
- [Plant Extracts co-treated with Resveratrol] results in increased expression of CDKN1B mRNA (PMID 23557933)
- [Resveratrol co-treated with 2-(4-morpholinyl)-8-phenyl-4H-1-benzopyran-4-one] results in increased expression of CDKN1B protein (PMID 21179458)
- Resveratrol inhibits the reaction [cudraflavone B results in increased expression of CDKN1B protein] (PMID 23881456)
- Resveratrol inhibits the reaction [Methylcholanthrene results in increased expression of CDKN1B protein] (PMID 18022818)
- Resveratrol promotes the reaction [FOXO3 protein binds to CDKN1B promoter] (PMID 17513867)
- PARP1 protein affects the reaction [Resveratrol results in increased expression of CDKN2A protein] (PMID 25533949)
- [Coumestrol co-treated with Resveratrol] results in decreased expression of CDKN2B mRNA (PMID 19167446)
- [Coumestrol co-treated with Resveratrol] results in increased expression of CDKN3 mRNA (PMID 19167446)
- [Plant Extracts co-treated with Resveratrol] results in increased expression of CDR2 mRNA (PMID 23557933)
- [Plant Extracts co-treated with Resveratrol] results in decreased expression of CDRT15P3 mRNA (PMID 23557933)
- [Plant Extracts co-treated with Resveratrol] results in decreased expression of CDSN mRNA (PMID 23557933)
- [Coumestrol co-treated with Resveratrol] results in increased expression of CDT1 mRNA (PMID 19167446)
- [Coumestrol co-treated with Resveratrol] results in increased expression of CDV3 mRNA (PMID 19167446)
- [Plant Extracts co-treated with Resveratrol] results in decreased expression of CEACAM19 mRNA (PMID 23557933)
- [Plant Extracts co-treated with Resveratrol] results in decreased expression of CELA2A mRNA (PMID 23557933)
- [Plant Extracts co-treated with Resveratrol] results in decreased expression of CELF2-AS1 mRNA (PMID 23557933)
- [Plant Extracts co-treated with Resveratrol] results in decreased expression of CELF3 mRNA (PMID 23557933)
- [Plant Extracts co-treated with Resveratrol] results in decreased expression of CELF5 mRNA (PMID 23557933)
- [Plant Extracts co-treated with Resveratrol] results in decreased expression of CELP mRNA (PMID 23557933)
- [Coumestrol co-treated with Resveratrol] results in increased expression of CELSR2 mRNA (PMID 19167446)
- [Plant Extracts co-treated with Resveratrol] results in decreased expression of CELSR3 mRNA (PMID 23557933)
- [Plant Extracts co-treated with Resveratrol] results in decreased expression of CEMIP mRNA (PMID 23557933)
- [Plant Extracts co-treated with Resveratrol] results in decreased expression of CEND1 mRNA (PMID 23557933)
- [Coumestrol co-treated with Resveratrol] results in increased expression of CENPA mRNA (PMID 19167446)
- [Coumestrol co-treated with Resveratrol] results in increased expression of CENPE mRNA (PMID 19167446)
- [Plant Extracts co-treated with Resveratrol] results in increased expression of CENPE mRNA (PMID 23557933)
- [Coumestrol co-treated with Resveratrol] results in increased expression of CENPF mRNA (PMID 19167446)
- [Coumestrol co-treated with Resveratrol] results in increased expression of CENPH mRNA (PMID 19167446)
- [Coumestrol co-treated with Resveratrol] results in increased expression of CENPL mRNA (PMID 19167446)
- [Coumestrol co-treated with Resveratrol] results in increased expression of CENPM mRNA (PMID 19167446)
- [Coumestrol co-treated with Resveratrol] results in increased expression of CENPN mRNA (PMID 19167446)
- [Plant Extracts co-treated with Resveratrol] results in increased expression of CENPN mRNA (PMID 23557933)
- [Coumestrol co-treated with Resveratrol] results in increased expression of CENPO mRNA (PMID 19167446)
- [Plant Extracts co-treated with Resveratrol] results in increased expression of CENPO mRNA (PMID 23557933)
- [Coumestrol co-treated with Resveratrol] results in increased expression of CENPQ mRNA (PMID 19167446)
- [Coumestrol co-treated with Resveratrol] results in increased expression of CENPS mRNA (PMID 19167446)
- [Coumestrol co-treated with Resveratrol] results in increased expression of CENPU mRNA (PMID 19167446)
- [Coumestrol co-treated with Resveratrol] results in increased expression of CENPW mRNA (PMID 19167446)
- [Plant Extracts co-treated with Resveratrol] results in increased expression of CEP120 mRNA (PMID 23557933)
- [Coumestrol co-treated with Resveratrol] results in increased expression of CEP128 mRNA (PMID 19167446)
- [Plant Extracts co-treated with Resveratrol] results in increased expression of CEP128 mRNA (PMID 23557933)
- [Plant Extracts co-treated with Resveratrol] results in increased expression of CEP135 mRNA (PMID 23557933)
- [Coumestrol co-treated with Resveratrol] results in increased expression of CEP152 mRNA (PMID 19167446)
- [Plant Extracts co-treated with Resveratrol] results in increased expression of CEP162 mRNA (PMID 23557933)
- [Plant Extracts co-treated with Resveratrol] results in increased expression of CEP20 mRNA (PMID 23557933)
- [Plant Extracts co-treated with Resveratrol] results in increased expression of CEP290 mRNA (PMID 23557933)
- [Plant Extracts co-treated with Resveratrol] results in increased expression of CEP295 mRNA (PMID 23557933)
- [Plant Extracts co-treated with Resveratrol] results in increased expression of CEP350 mRNA (PMID 23557933)
- [Plant Extracts co-treated with Resveratrol] results in increased expression of CEP43 mRNA (PMID 23557933)
- [Coumestrol co-treated with Resveratrol] results in increased expression of CEP55 mRNA (PMID 19167446)
- [Coumestrol co-treated with Resveratrol] results in increased expression of CEP57 mRNA (PMID 19167446)
- [Coumestrol co-treated with Resveratrol] results in increased expression of CEP78 mRNA (PMID 19167446)
- [Plant Extracts co-treated with Resveratrol] results in increased expression of CEP83 mRNA (PMID 23557933)
- [Plant Extracts co-treated with Resveratrol] results in increased expression of CEP85 mRNA (PMID 23557933)
- [Plant Extracts co-treated with Resveratrol] results in increased expression of CEP85L mRNA (PMID 23557933)
- [Plant Extracts co-treated with Resveratrol] results in increased expression of CEP95 mRNA (PMID 23557933)
- [Plant Extracts co-treated with Resveratrol] results in increased expression of CERK mRNA (PMID 23557933)
- [Plant Extracts co-treated with Resveratrol] results in increased expression of CERS5 mRNA (PMID 23557933)
- [Plant Extracts co-treated with Resveratrol] results in increased expression of CERT1 mRNA (PMID 23557933)
- [Lipopolysaccharides co-treated with Resveratrol] results in increased expression of CES3 mRNA (PMID 26667767)
- [Plant Extracts co-treated with Resveratrol] results in decreased expression of CES3 mRNA (PMID 23557933)
- [Plant Extracts co-treated with Resveratrol] results in decreased expression of CFAP107 mRNA (PMID 23557933)
- [Plant Extracts co-treated with Resveratrol] results in decreased expression of CFAP276 mRNA (PMID 23557933)
- [Plant Extracts co-treated with Resveratrol] results in decreased expression of CFAP410 mRNA (PMID 23557933)
- [Plant Extracts co-treated with Resveratrol] results in increased expression of CFAP44 mRNA (PMID 23557933)
- [Plant Extracts co-treated with Resveratrol] results in decreased expression of CFAP57 mRNA (PMID 23557933)
- [2,5,7,8-tetramethyl-2R-(4R,8R,12-trimethyltridecyl)chroman-6-yloxy acetic acid co-treated with methylselenic acid co-treated with Resveratrol] results in decreased expression of CFLAR protein (PMID 18444175)
- Resveratrol inhibits the reaction [Oxygen deficiency results in increased expression of CFLAR mRNA] (PMID 23452621)
- TNFSF10 protein promotes the reaction [Resveratrol results in decreased expression of CFLAR protein] (PMID 20097879)
- [Plant Extracts co-treated with Resveratrol] results in decreased expression of CFTR mRNA (PMID 23557933)
- [Plant Extracts co-treated with Resveratrol] results in decreased expression of CGA mRNA (PMID 23557933)
- [Resveratrol analog co-treated with CGA protein] results in increased secretion of Progesterone (PMID 19603415)
- Resveratrol analog inhibits the reaction [CGA protein results in increased expression of STAR protein] (PMID 19603415)
- Resveratrol analog inhibits the reaction [CGA protein results in increased secretion of Testosterone] (PMID 19603415)
- [Resveratrol co-treated with CGA protein] results in increased secretion of Progesterone (PMID 19603415)
- Resveratrol inhibits the reaction [CGA protein results in increased secretion of Testosterone] (PMID 19603415)
- [Plant Extracts co-treated with Resveratrol] results in increased expression of CGAS mRNA (PMID 23557933)
- [Plant Extracts co-treated with Resveratrol] results in decreased expression of CGB1 mRNA (PMID 23557933)
- [Plant Extracts co-treated with Resveratrol] results in decreased expression of CGB2 mRNA (PMID 23557933)
- [Plant Extracts co-treated with Resveratrol] results in decreased expression of CGB3 mRNA (PMID 23557933)
- [Plant Extracts co-treated with Resveratrol] results in decreased expression of CGB5 mRNA (PMID 23557933)
- [Plant Extracts co-treated with Resveratrol] results in increased expression of CGGBP1 mRNA (PMID 23557933)
- [Coumestrol co-treated with Resveratrol] results in increased expression of CHAC2 mRNA (PMID 19167446)
- [Plant Extracts co-treated with Resveratrol] results in decreased expression of CHADL mRNA (PMID 23557933)
- [Coumestrol co-treated with Resveratrol] results in increased expression of CHAF1A mRNA (PMID 19167446)
- [Plant Extracts co-treated with Resveratrol] results in decreased expression of CHAT mRNA (PMID 23557933)
- [Plant Extracts co-treated with Resveratrol] results in increased expression of CHCHD1 mRNA (PMID 23557933)
- [Plant Extracts co-treated with Resveratrol] results in decreased expression of CHCHD10 mRNA (PMID 23557933)
- [Plant Extracts co-treated with Resveratrol] results in increased expression of CHCHD7 mRNA (PMID 23557933)
- [Plant Extracts co-treated with Resveratrol] results in decreased expression of CHCT1 mRNA (PMID 23557933)
- [Plant Extracts co-treated with Resveratrol] results in increased expression of CHD1 mRNA (PMID 23557933)
- [Plant Extracts co-treated with Resveratrol] results in increased expression of CHD1L mRNA (PMID 23557933)
- Caffeine inhibits the reaction [Resveratrol results in increased activity of [CHEK1 protein co-treated with CHEK2 protein]] (PMID 15975956)
- [Coumestrol co-treated with Resveratrol] results in increased expression of CHEK1 mRNA (PMID 19167446)
- Resveratrol results in increased activity of [CHEK1 protein co-treated with CHEK2 protein] (PMID 15975956)
- 2-morpholin-4-yl-6-thianthren-1-yl-pyran-4-one inhibits the reaction [Resveratrol promotes the reaction [Hydrogen Peroxide results in increased phosphorylation of CHEK2 protein]] (PMID 24933654)
- Acetylcysteine inhibits the reaction [Resveratrol results in increased phosphorylation of CHEK2 protein] (PMID 24933654)
- [Coumestrol co-treated with Resveratrol] results in increased expression of CHEK2 mRNA (PMID 19167446)
- Resveratrol promotes the reaction [Bleomycin results in increased phosphorylation of CHEK2 protein] (PMID 24933654)
- Resveratrol promotes the reaction [Hydrogen Peroxide results in increased phosphorylation of CHEK2 protein] (PMID 24933654)
- [Temozolomide co-treated with Resveratrol] results in increased phosphorylation of CHEK2 protein (PMID 23522185)
- [Plant Extracts co-treated with Resveratrol] results in increased expression of CHFR mRNA (PMID 23557933)
- 2-(2-amino-3-methoxyphenyl)-4H-1-benzopyran-4-one inhibits the reaction [Resveratrol results in decreased expression of CHI3L1 protein] (PMID 21029458)
- [Plant Extracts co-treated with Resveratrol] results in increased expression of CHML mRNA (PMID 23557933)
- [Plant Extracts co-treated with Resveratrol] results in decreased expression of CHMP4A mRNA (PMID 23557933)
- [Plant Extracts co-treated with Resveratrol] results in increased expression of CHMP5 mRNA (PMID 23557933)
- [Plant Extracts co-treated with Resveratrol] results in increased expression of CHORDC1 mRNA (PMID 23557933)
- [Plant Extracts co-treated with Resveratrol] results in decreased expression of CHPF mRNA (PMID 23557933)
